Pathway figure: The design and therapeutic mechanism of the multifunctional nanoplatform NPs(3-MA/siNrf2/P-18) for enhanced SDT and immune activation
Paper: PMC12374548
Possible Homo sapiens genes, matched automatically to the figure's text: HMGB1, TLR4, P2RX7
